a 6-(N-acetyl-alpha-D-glucosaminyl)-1-(1,2-diacyl-sn-glycero-3-phospho)-1D-myo-inositol(in) = a 6-(N-acetyl-alpha-D-glucosaminyl)-1-(1,2-diacyl-sn-glycero-3-phospho)-1D-myo-inositol(out)
Rhea reaction RHEA:71503

Left side:
- a 6-(N-acetyl-alpha-D-glucosaminyl)-1-(1,2-diacyl-sn-glycero-3-phospho)-1D-myo-inositol [6-(N-acetyl-α-D-glucosaminyl)-1-phosphatidyl-1D-myo-inositol(1−)] (inside): CHEBI:57265; formula C19H29NO18PR2, charge -1; SMILES [1*]C(=O)O[C@H](COC([2*])=O)COP(=O)([O-])O[C@@H]1[C@H](O)[C@H](O)[C@@H](O)[C@H](O)[C@H]1O[C@H]1O[C@H](CO)[C@@H](O)[C@H](O)[C@H]1NC(C)=O
Right side:
- a 6-(N-acetyl-alpha-D-glucosaminyl)-1-(1,2-diacyl-sn-glycero-3-phospho)-1D-myo-inositol [6-(N-acetyl-α-D-glucosaminyl)-1-phosphatidyl-1D-myo-inositol(1−)] (outside): CHEBI:57265; formula C19H29NO18PR2, charge -1; SMILES [1*]C(=O)O[C@H](COC([2*])=O)COP(=O)([O-])O[C@@H]1[C@H](O)[C@H](O)[C@@H](O)[C@H](O)[C@H]1O[C@H]1O[C@H](CO)[C@@H](O)[C@H](O)[C@H]1NC(C)=O
Reaction SMILES (left to right): [1*]C(=O)O[C@H](COC([2*])=O)COP(=O)([O-])O[C@@H]1[C@H](O)[C@H](O)[C@@H](O)[C@H](O)[C@H]1O[C@H]1O[C@H](CO)[C@@H](O)[C@H](O)[C@H]1NC(C)=O>>[1*]C(=O)O[C@H](COC([2*])=O)COP(=O)([O-])O[C@@H]1[C@H](O)[C@H](O)[C@@H](O)[C@H](O)[C@H]1O[C@H]1O[C@H](CO)[C@@H](O)[C@H](O)[C@H]1NC(C)=O
Status: approved, transport across a membrane, chemically balanced.
General form of 1 reaction(s):
- 6-(N-acetyl-alpha-D-glucosaminyl)-(1-octadecanoyl,2-(9Z)-octadecenoyl-sn-glycero-3-phospho)-1D-myo-inositol(in) = 6-(N-acetyl-alpha-D-glucosaminyl)-(1-octadecanoyl,2-(9Z)-octadecenoyl-sn-glycero-3-phospho)-1D-myo-inositol(out) (RHEA:71499)

Literature: PMID:35344438
